ModelSEED biochemistry: EC 1.6.5 (part 2 of 2)

250 reactions.

NADPH + delta-Tocopherol => NADP + 7 H+ + 2-methyl-6-geranylgeranyl-1,4-benzoquinol
  quinone reductase, rxn36868; EC 1.6.5.2; MetaCyc NQOR-RXN; also called DT-diaphorase; NAD(P)H dehydrogenase; NAD(P)H dehydrogenase (quinone); NAD(P)H menadione reductase; not balanced as written (CI:8); obsolete duplicate of rxn36794
NADH + delta-Tocopherol => NAD + 7 H+ + 2-methyl-6-geranylgeranyl-1,4-benzoquinol
  quinone reductase, rxn36869; EC 1.6.5.2; MetaCyc NQOR-RXN; also called DT-diaphorase; NAD(P)H dehydrogenase; NAD(P)H dehydrogenase (quinone); NAD(P)H menadione reductase; not balanced as written (CI:8); obsolete duplicate of rxn36795
NADPH + H+ + 2-Demethylmenaquinone 8 <=> NADP + 2-Demethylmenaquinol 8
  quinone reductase, rxn36870; EC 1.6.5.2, 1.6.99.6; MetaCyc NQOR-RXN, RXN0-271; BiGG NADPHQR4; Rhea 30511, 30512, 30513, 30514; also called DT-diaphorase; NAD(P)H dehydrogenase; NAD(P)H dehydrogenase (quinone); NAD(P)H menadione reductase; obsolete duplicate of rxn08979
NADH + H+ + 2-Demethylmenaquinone 8 <=> NAD + 2-Demethylmenaquinol 8
  quinone reductase, rxn36871; EC 1.6.5.2, 1.6.5.3; MetaCyc NQOR-RXN; BiGG NADH9; Rhea 30507, 30508, 30509, 30510; also called DT-diaphorase; NAD(P)H dehydrogenase; NAD(P)H dehydrogenase (quinone); NAD(P)H menadione reductase; obsolete duplicate of rxn08976
NADPH + H+ + DMK-6 <=> NADP + DMKH2-6
  quinone reductase, rxn36872; EC 1.6.5.2; MetaCyc NQOR-RXN; also called DT-diaphorase; NAD(P)H dehydrogenase; NAD(P)H dehydrogenase (quinone); NAD(P)H menadione reductase; obsolete duplicate of rxn36796
NADH + H+ + DMK-6 <=> NAD + DMKH2-6
  quinone reductase, rxn36873; EC 1.6.5.2; MetaCyc NQOR-RXN; also called DT-diaphorase; NAD(P)H dehydrogenase; NAD(P)H dehydrogenase (quinone); NAD(P)H menadione reductase; obsolete duplicate of rxn36797
NADPH + H+ + DMK-7 <=> NADP + DMKH2-7
  quinone reductase, rxn36874; EC 1.6.5.2; MetaCyc NQOR-RXN; also called DT-diaphorase; NAD(P)H dehydrogenase; NAD(P)H dehydrogenase (quinone); NAD(P)H menadione reductase; obsolete duplicate of rxn36798
NADH + H+ + DMK-7 <=> NAD + DMKH2-7
  quinone reductase, rxn36875; EC 1.6.5.2; MetaCyc NQOR-RXN; also called DT-diaphorase; NAD(P)H dehydrogenase; NAD(P)H dehydrogenase (quinone); NAD(P)H menadione reductase; obsolete duplicate of rxn36799
NADPH + H+ + DMK-9 <=> NADP + DMKH2-9
  quinone reductase, rxn36876; EC 1.6.5.2; MetaCyc NQOR-RXN; also called DT-diaphorase; NAD(P)H dehydrogenase; NAD(P)H dehydrogenase (quinone); NAD(P)H menadione reductase; obsolete duplicate of rxn36800
NADH + H+ + DMK-9 <=> NAD + DMKH2-9
  quinone reductase, rxn36877; EC 1.6.5.2; MetaCyc NQOR-RXN; also called DT-diaphorase; NAD(P)H dehydrogenase; NAD(P)H dehydrogenase (quinone); NAD(P)H menadione reductase; obsolete duplicate of rxn36801
NADPH + H+ + DMK-10 <=> NADP + DMKH2-10
  quinone reductase, rxn36878; EC 1.6.5.2; MetaCyc NQOR-RXN; also called DT-diaphorase; NAD(P)H dehydrogenase; NAD(P)H dehydrogenase (quinone); NAD(P)H menadione reductase; obsolete duplicate of rxn36802
NADH + H+ + DMK-10 <=> NAD + DMKH2-10
  quinone reductase, rxn36879; EC 1.6.5.2; MetaCyc NQOR-RXN; also called DT-diaphorase; NAD(P)H dehydrogenase; NAD(P)H dehydrogenase (quinone); NAD(P)H menadione reductase; obsolete duplicate of rxn36803
NADPH + H+ + DMK-11 <=> NADP + DMKH2-11
  quinone reductase, rxn36880; EC 1.6.5.2; MetaCyc NQOR-RXN; also called DT-diaphorase; NAD(P)H dehydrogenase; NAD(P)H dehydrogenase (quinone); NAD(P)H menadione reductase; obsolete duplicate of rxn36804
NADH + H+ + DMK-11 <=> NAD + DMKH2-11
  quinone reductase, rxn36881; EC 1.6.5.2; MetaCyc NQOR-RXN; also called DT-diaphorase; NAD(P)H dehydrogenase; NAD(P)H dehydrogenase (quinone); NAD(P)H menadione reductase; obsolete duplicate of rxn36805
NADPH + H+ + DMK-12 <=> NADP + demethylmenaquinol-12
  quinone reductase, rxn36882; EC 1.6.5.2; MetaCyc NQOR-RXN; also called DT-diaphorase; NAD(P)H dehydrogenase; NAD(P)H dehydrogenase (quinone); NAD(P)H menadione reductase; obsolete duplicate of rxn36806
NADH + H+ + DMK-12 <=> NAD + demethylmenaquinol-12
  quinone reductase, rxn36883; EC 1.6.5.2; MetaCyc NQOR-RXN; also called DT-diaphorase; NAD(P)H dehydrogenase; NAD(P)H dehydrogenase (quinone); NAD(P)H menadione reductase; obsolete duplicate of rxn36807
NADPH + H+ + DMK-13 <=> NADP + DMKH2-13
  quinone reductase, rxn36884; EC 1.6.5.2; MetaCyc NQOR-RXN; also called DT-diaphorase; NAD(P)H dehydrogenase; NAD(P)H dehydrogenase (quinone); NAD(P)H menadione reductase; obsolete duplicate of rxn36808
NADH + H+ + DMK-13 <=> NAD + DMKH2-13
  quinone reductase, rxn36885; EC 1.6.5.2; MetaCyc NQOR-RXN; also called DT-diaphorase; NAD(P)H dehydrogenase; NAD(P)H dehydrogenase (quinone); NAD(P)H menadione reductase; obsolete duplicate of rxn36809
NADPH + H+ + Menaquinone6 <=> NADP + Menaquinol6
  quinone reductase, rxn36886; EC 1.6.5.2; MetaCyc NQOR-RXN; also called DT-diaphorase; NAD(P)H dehydrogenase; NAD(P)H dehydrogenase (quinone); NAD(P)H menadione reductase; obsolete duplicate of rxn10995
NADH + H+ + Menaquinone6 <=> NAD + Menaquinol6
  quinone reductase, rxn36887; EC 1.6.5.2; MetaCyc NQOR-RXN; also called DT-diaphorase; NAD(P)H dehydrogenase; NAD(P)H dehydrogenase (quinone); NAD(P)H menadione reductase; obsolete duplicate of rxn36810
NADPH + H+ + Menaquinone 7 <=> NADP + MKH2-7
  quinone reductase, rxn36888; EC 1.6.5.2; MetaCyc NQOR-RXN; also called DT-diaphorase; NAD(P)H dehydrogenase; NAD(P)H dehydrogenase (quinone); NAD(P)H menadione reductase; obsolete duplicate of rxn36811
NADH + H+ + Menaquinone 7 <=> NAD + MKH2-7
  quinone reductase, rxn36889; EC 1.6.5.2; MetaCyc NQOR-RXN; Rhea 35559, 35560, 35561, 35562; also called DT-diaphorase; NAD(P)H dehydrogenase; NAD(P)H dehydrogenase (quinone); NAD(P)H menadione reductase
NADPH + H+ + MK-9 <=> NADP + MKH2-9
  quinone reductase, rxn36890; EC 1.6.5.2; MetaCyc NQOR-RXN; also called DT-diaphorase; NAD(P)H dehydrogenase; NAD(P)H dehydrogenase (quinone); NAD(P)H menadione reductase; obsolete duplicate of rxn36812
NADH + H+ + MK-9 <=> NAD + MKH2-9
  quinone reductase, rxn36891; EC 1.6.5.2; MetaCyc NQOR-RXN; also called DT-diaphorase; NAD(P)H dehydrogenase; NAD(P)H dehydrogenase (quinone); NAD(P)H menadione reductase; obsolete duplicate of rxn36813
NADPH + MK-9(H2 <=> NADP + H+ + MKH2-9
  quinone reductase, rxn36892; EC 1.6.5.2; MetaCyc NQOR-RXN; also called DT-diaphorase; NAD(P)H dehydrogenase; NAD(P)H dehydrogenase (quinone); NAD(P)H menadione reductase; not balanced as written (CI:2); obsolete duplicate of rxn36814
NADH + MK-9(H2 <=> NAD + H+ + MKH2-9
  quinone reductase, rxn36893; EC 1.6.5.2; MetaCyc NQOR-RXN; also called DT-diaphorase; NAD(P)H dehydrogenase; NAD(P)H dehydrogenase (quinone); NAD(P)H menadione reductase; not balanced as written (CI:2); obsolete duplicate of rxn36815
NADPH + H+ + MK-10 <=> NADP + MKH2-10
  quinone reductase, rxn36894; EC 1.6.5.2; MetaCyc NQOR-RXN; also called DT-diaphorase; NAD(P)H dehydrogenase; NAD(P)H dehydrogenase (quinone); NAD(P)H menadione reductase; obsolete duplicate of rxn36816
NADH + H+ + MK-10 <=> NAD + MKH2-10
  quinone reductase, rxn36895; EC 1.6.5.2; MetaCyc NQOR-RXN; also called DT-diaphorase; NAD(P)H dehydrogenase; NAD(P)H dehydrogenase (quinone); NAD(P)H menadione reductase; obsolete duplicate of rxn36817
NADPH + H+ + MK-11 <=> NADP + MKH2-11
  quinone reductase, rxn36896; EC 1.6.5.2; MetaCyc NQOR-RXN; also called DT-diaphorase; NAD(P)H dehydrogenase; NAD(P)H dehydrogenase (quinone); NAD(P)H menadione reductase; obsolete duplicate of rxn36818
NADH + H+ + MK-11 <=> NAD + MKH2-11
  quinone reductase, rxn36897; EC 1.6.5.2; MetaCyc NQOR-RXN; also called DT-diaphorase; NAD(P)H dehydrogenase; NAD(P)H dehydrogenase (quinone); NAD(P)H menadione reductase; obsolete duplicate of rxn36819
NADPH + H+ + MK-12 <=> NADP + MKH2-12
  quinone reductase, rxn36898; EC 1.6.5.2; MetaCyc NQOR-RXN; also called DT-diaphorase; NAD(P)H dehydrogenase; NAD(P)H dehydrogenase (quinone); NAD(P)H menadione reductase; obsolete duplicate of rxn36820
NADH + H+ + MK-12 <=> NAD + MKH2-12
  quinone reductase, rxn36899; EC 1.6.5.2; MetaCyc NQOR-RXN; also called DT-diaphorase; NAD(P)H dehydrogenase; NAD(P)H dehydrogenase (quinone); NAD(P)H menadione reductase; obsolete duplicate of rxn36821
NADPH + H+ + MK-13 <=> NADP + MKH2-13
  quinone reductase, rxn36900; EC 1.6.5.2; MetaCyc NQOR-RXN; also called DT-diaphorase; NAD(P)H dehydrogenase; NAD(P)H dehydrogenase (quinone); NAD(P)H menadione reductase; obsolete duplicate of rxn36822
NADH + H+ + MK-13 <=> NAD + MKH2-13
  quinone reductase, rxn36901; EC 1.6.5.2; MetaCyc NQOR-RXN; also called DT-diaphorase; NAD(P)H dehydrogenase; NAD(P)H dehydrogenase (quinone); NAD(P)H menadione reductase; obsolete duplicate of rxn36823
NADPH + H+ + Plastoquinone A <=> NADP + Plastoquinol-9
  quinone reductase, rxn36902; EC 1.6.5.2; MetaCyc NQOR-RXN, RXN-12303; also called DT-diaphorase; NAD(P)H dehydrogenase; NAD(P)H dehydrogenase (quinone); NAD(P)H menadione reductase; obsolete duplicate of rxn36824
NADH + H+ + Plastoquinone A <=> NAD + Plastoquinol-9
  quinone reductase, rxn36903; EC 1.6.5.2; MetaCyc NQOR-RXN, RXN-12303; also called DT-diaphorase; NAD(P)H dehydrogenase; NAD(P)H dehydrogenase (quinone); NAD(P)H menadione reductase; obsolete duplicate of rxn36825
NADH + H+ + Demethylphylloquinone <=> NAD + 3-phytyl-1,4-naphtoquinol
  quinone reductase, rxn36905; EC 1.6.5.2; MetaCyc NQOR-RXN; also called DT-diaphorase; NAD(P)H dehydrogenase; NAD(P)H dehydrogenase (quinone); NAD(P)H menadione reductase; obsolete duplicate of rxn36827
NADPH + H+ + Decylubiquinone => NADP + Decylubiquinol
  quinone reductase, rxn36906; EC 1.6.5.2; dG'0 -15.5 +/- 0.4 kcal/mol (eQuilibrator); MetaCyc NQOR-RXN; also called DT-diaphorase; NAD(P)H dehydrogenase; NAD(P)H dehydrogenase (quinone); NAD(P)H menadione reductase; obsolete duplicate of rxn36828
NADH + H+ + Decylubiquinone => NAD + Decylubiquinol
  quinone reductase, rxn36907; EC 1.6.5.2; dG'0 -15.5 +/- 0.4 kcal/mol (eQuilibrator); MetaCyc NQOR-RXN; also called DT-diaphorase; NAD(P)H dehydrogenase; NAD(P)H dehydrogenase (quinone); NAD(P)H menadione reductase; obsolete duplicate of rxn36829
NADPH + Decylubiquinone => NADP + 3 H+ + ubiquinol-2
  quinone reductase, rxn36908; EC 1.6.5.2; MetaCyc NQOR-RXN; also called DT-diaphorase; NAD(P)H dehydrogenase; NAD(P)H dehydrogenase (quinone); NAD(P)H menadione reductase; not balanced as written (CI:4); obsolete duplicate of rxn36830
NADH + Decylubiquinone => NAD + 3 H+ + ubiquinol-2
  quinone reductase, rxn36909; EC 1.6.5.2; MetaCyc NQOR-RXN; also called DT-diaphorase; NAD(P)H dehydrogenase; NAD(P)H dehydrogenase (quinone); NAD(P)H menadione reductase; not balanced as written (CI:4); obsolete duplicate of rxn36831
NADPH + 5 H+ + ubiquinone-2 => NADP + Decylubiquinol
  quinone reductase, rxn36910; EC 1.6.5.2; MetaCyc NQOR-RXN; also called DT-diaphorase; NAD(P)H dehydrogenase; NAD(P)H dehydrogenase (quinone); NAD(P)H menadione reductase; not balanced as written (CI:-4); obsolete duplicate of rxn36832
NADH + 5 H+ + ubiquinone-2 => NAD + Decylubiquinol
  quinone reductase, rxn36911; EC 1.6.5.2; MetaCyc NQOR-RXN; also called DT-diaphorase; NAD(P)H dehydrogenase; NAD(P)H dehydrogenase (quinone); NAD(P)H menadione reductase; not balanced as written (CI:-4); obsolete duplicate of rxn36833
NADP + Geranylhy droquinone => NADPH + 5 H+ + 2-methyl-3-(3-methyl-2-butenyl)naphthoquinone
  quinone reductase, rxn36912; EC 1.6.5.2; MetaCyc NQOR-RXN; also called DT-diaphorase; NAD(P)H dehydrogenase; NAD(P)H dehydrogenase (quinone); NAD(P)H menadione reductase; not balanced as written (CI:-4); obsolete duplicate of rxn36834
NAD + Geranylhy droquinone => NADH + 5 H+ + 2-methyl-3-(3-methyl-2-butenyl)naphthoquinone
  quinone reductase, rxn36913; EC 1.6.5.2; MetaCyc NQOR-RXN; also called DT-diaphorase; NAD(P)H dehydrogenase; NAD(P)H dehydrogenase (quinone); NAD(P)H menadione reductase; not balanced as written (CI:-4); obsolete duplicate of rxn36835
NADP + 2-Octaprenyl-6-methoxy-1,4-benzoquinol => NADPH + 7 H+ + chlorobiumquinone
  quinone reductase, rxn36914; EC 1.6.5.2; MetaCyc NQOR-RXN; also called DT-diaphorase; NAD(P)H dehydrogenase; NAD(P)H dehydrogenase (quinone); NAD(P)H menadione reductase; not balanced as written (CI:-6); obsolete duplicate of rxn36836
NAD + 2-Octaprenyl-6-methoxy-1,4-benzoquinol => NADH + 7 H+ + chlorobiumquinone
  quinone reductase, rxn36915; EC 1.6.5.2; MetaCyc NQOR-RXN; also called DT-diaphorase; NAD(P)H dehydrogenase; NAD(P)H dehydrogenase (quinone); NAD(P)H menadione reductase; not balanced as written (CI:-6); obsolete duplicate of rxn36837
NADPH + H+ + coenzyme-Q7 => NADP + ubiquinol(7)
  quinone reductase, rxn36916; EC 1.6.5.2; MetaCyc NQOR-RXN; also called DT-diaphorase; NAD(P)H dehydrogenase; NAD(P)H dehydrogenase (quinone); NAD(P)H menadione reductase; obsolete duplicate of rxn36838
NADH + H+ + coenzyme-Q7 => NAD + ubiquinol(7)
  quinone reductase, rxn36917; EC 1.6.5.2, 1.6.5.3; MetaCyc NQOR-RXN; also called Complex I dehydrogenase; DT-diaphorase; NAD(P)H dehydrogenase; NAD(P)H dehydrogenase (quinone); obsolete duplicate of rxn36839, rxn38898, rxn38899
NADPH + H+ + Ubiquinone-8 => NADP + Ubiquinol-8
  quinone reductase, rxn36918; EC 1.6.5.2, 1.6.99.6; MetaCyc NQOR-RXN, RXN0-271; BiGG NADPHQR2; Rhea 29111, 29112, 29113, 29114; also called DT-diaphorase; NAD(P)H dehydrogenase; NAD(P)H dehydrogenase (quinone); NAD(P)H menadione reductase; obsolete duplicate of rxn08977
NADH + H+ + Ubiquinone-8 => NAD + Ubiquinol-8
  quinone reductase, rxn36919; EC 1.6.5.2, 1.6.5.3, 1.6.5.9; MetaCyc NADH-DEHYDROG-A-RXN, NQOR-RXN, RXN0-5330; BiGG NADH12, NADH5; Rhea 29107, 29108, 29109, 29110; also called DPNH-coenzyme Q reductase; DPNH-ubiquinone reductase; DT-diaphorase; NAD(P)H dehydrogenase; obsolete duplicate of rxn08975, rxn20249, rxn36776, rxn37813, rxn38177, rxn38179
NADPH + H+ + Ubiquinone-9 => NADP + ubiquinol(9)
  quinone reductase, rxn36920; EC 1.6.5.2; MetaCyc NQOR-RXN, RXN0-271; also called DT-diaphorase; NAD(P)H dehydrogenase; NAD(P)H dehydrogenase (quinone); NAD(P)H menadione reductase; obsolete duplicate of rxn36840
NADH + H+ + Ubiquinone-9 => NAD + ubiquinol(9)
  quinone reductase, rxn36921; EC 1.6.5.2, 1.6.5.3; MetaCyc NADH-DEHYDROG-A-RXN, NQOR-RXN, RXN0-5330; also called Complex I dehydrogenase; DPNH-coenzyme Q reductase; DPNH-ubiquinone reductase; DT-diaphorase; obsolete duplicate of rxn36772, rxn36774, rxn36777, rxn37607
NADPH + H+ + Ubidecarenone => NADP + ubiquinol(10)
  quinone reductase, rxn36922; EC 1.6.5.2; MetaCyc NQOR-RXN, RXN0-271; Rhea 61980, 61981, 61982, 61983; also called DT-diaphorase; NAD(P)H dehydrogenase; NAD(P)H dehydrogenase (quinone); NAD(P)H menadione reductase; obsolete duplicate of rxn36841
NADH + H+ + Ubidecarenone => NAD + ubiquinol(10)
  quinone reductase, rxn36923; EC 1.6.5.2, 1.6.5.3; MetaCyc NADH-DEHYDROG-A-RXN, NQOR-RXN, RXN0-5330; Rhea 61984, 61985, 61986, 61987; also called Complex I dehydrogenase; DPNH-coenzyme Q reductase; DPNH-ubiquinone reductase; DT-diaphorase; obsolete duplicate of rxn36773, rxn36775, rxn36778, rxn38900
NADPH + H+ + ubiquinone-1 => NADP + ubiquinol(1)
  quinone reductase, rxn36924; EC 1.6.5.2; dG'0 -16.2 +/- 0.5 kcal/mol (eQuilibrator); MetaCyc NQOR-RXN; also called DT-diaphorase; NAD(P)H dehydrogenase; NAD(P)H dehydrogenase (quinone); NAD(P)H menadione reductase; obsolete duplicate of rxn36842
NADH + H+ + ubiquinone-1 => NAD + ubiquinol(1)
  quinone reductase, rxn36925; EC 1.6.5.2; dG'0 -16.2 +/- 0.5 kcal/mol (eQuilibrator); MetaCyc NQOR-RXN; also called DT-diaphorase; NAD(P)H dehydrogenase; NAD(P)H dehydrogenase (quinone); NAD(P)H menadione reductase; obsolete duplicate of rxn36843
NADPH + delta-Tocopherol <=> NADP + H+ + 2-Methyl-6-phytylquinol
  quinone reductase, rxn36926; EC 1.6.5.2; MetaCyc NQOR-RXN; also called DT-diaphorase; NAD(P)H dehydrogenase; NAD(P)H dehydrogenase (quinone); NAD(P)H menadione reductase; not balanced as written (CI:2); obsolete duplicate of rxn36844
NADH + delta-Tocopherol <=> NAD + H+ + 2-Methyl-6-phytylquinol
  quinone reductase, rxn36927; EC 1.6.5.2; MetaCyc NQOR-RXN; also called DT-diaphorase; NAD(P)H dehydrogenase; NAD(P)H dehydrogenase (quinone); NAD(P)H menadione reductase; not balanced as written (CI:2); obsolete duplicate of rxn36845
NADPH + gamma-Tocopherol <=> NADP + H+ + 2,3-Dimethyl-5-phytylquinol
  quinone reductase, rxn36928; EC 1.6.5.2; MetaCyc NQOR-RXN; also called DT-diaphorase; NAD(P)H dehydrogenase; NAD(P)H dehydrogenase (quinone); NAD(P)H menadione reductase; not balanced as written (CI:2); obsolete duplicate of rxn36846
NADH + gamma-Tocopherol <=> NAD + H+ + 2,3-Dimethyl-5-phytylquinol
  quinone reductase, rxn36929; EC 1.6.5.2; MetaCyc NQOR-RXN; also called DT-diaphorase; NAD(P)H dehydrogenase; NAD(P)H dehydrogenase (quinone); NAD(P)H menadione reductase; not balanced as written (CI:2); obsolete duplicate of rxn36847
NADPH + H+ + ubiquinone-2 => NADP + ubiquinol-2
  quinone reductase, rxn36930; EC 1.6.5.2; MetaCyc NQOR-RXN; also called DT-diaphorase; NAD(P)H dehydrogenase; NAD(P)H dehydrogenase (quinone); NAD(P)H menadione reductase; obsolete duplicate of rxn36848
NADPH + H+ + Ubiquinone-6 <=> NADP + QH2
  quinone reductase, rxn36931; EC 1.6.5.2; MetaCyc NQOR-RXN; also called DT-diaphorase; NAD(P)H dehydrogenase; NAD(P)H dehydrogenase (quinone); NAD(P)H menadione reductase; not balanced as written (MI:C:-20/H:-32); obsolete duplicate of rxn36849
NADH + H+ + ubiquinone-2 => NAD + ubiquinol-2
  quinone reductase, rxn36932; EC 1.6.5.2; MetaCyc NQOR-RXN; also called DT-diaphorase; NAD(P)H dehydrogenase; NAD(P)H dehydrogenase (quinone); NAD(P)H menadione reductase; obsolete duplicate of rxn36850
NADH + H+ + Ubiquinone-6 <=> NAD + QH2
  quinone reductase, rxn36933; EC 1.6.5.2, 1.6.5.3; MetaCyc NQOR-RXN; also called Complex I dehydrogenase; DT-diaphorase; NAD(P)H dehydrogenase; NAD(P)H dehydrogenase (quinone); not balanced as written (MI:C:-20/H:-32)
NADH + H+ + Ubiquinone-9 => NAD + ubiquinol(9)
  dihydronicotinamide adenine dinucleotide-coenzyme Q reductase, rxn37607; EC 1.6.5.2, 1.6.5.3; MetaCyc NADH-DEHYDROG-A-RXN, NQOR-RXN, RXN0-5330; also called Complex I dehydrogenase; DPNH-coenzyme Q reductase; DPNH-ubiquinone reductase; DT-diaphorase; obsolete duplicate of rxn36772, rxn36774, rxn36777, rxn36921
NADPH + 3 H+ + Plastoquinone A <=> NADP + plastoquinol A
  NAD(P)H dehydrogenase (plastoquinone), rxn37623; EC 1.6.5.2
NADH + 3 H+ + Plastoquinone A <=> NAD + plastoquinol A
  NAD(P)H dehydrogenase (plastoquinone), rxn37624; EC 1.6.5.2
NADH + H+ + Ubiquinone-8 => NAD + Ubiquinol-8
  RXN0-5330.w.araexp.CPD-9956_UBIQUINONE-8, rxn37813; EC 1.6.5.2, 1.6.5.3, 1.6.5.9; MetaCyc NADH-DEHYDROG-A-RXN, NQOR-RXN, RXN0-5330; BiGG NADH12, NADH5; Rhea 29107, 29108, 29109, 29110; also called DPNH-coenzyme Q reductase; DPNH-ubiquinone reductase; DT-diaphorase; NAD(P)H dehydrogenase; obsolete duplicate of rxn08975, rxn20249, rxn36776, rxn36919, rxn38177, rxn38179
NADH + H+ + Ubiquinone-8 => NAD + Ubiquinol-8
  NADH dehydrogenase (ubiquinone), rxn38177; EC 1.6.5.2, 1.6.5.3, 1.6.5.9; MetaCyc NADH-DEHYDROG-A-RXN, NQOR-RXN, RXN0-5330; BiGG NADH12, NADH5; Rhea 29107, 29108, 29109, 29110; also called DPNH-coenzyme Q reductase; DPNH-ubiquinone reductase; DT-diaphorase; NAD(P)H dehydrogenase; obsolete duplicate of rxn08975, rxn20249, rxn36776, rxn36919, rxn37813, rxn38179
NADH + H+ + Ubiquinone-8 => NAD + Ubiquinol-8
  NADH dehydrogenase (ubiquinone), rxn38179; EC 1.6.5.2, 1.6.5.3, 1.6.5.9; MetaCyc NADH-DEHYDROG-A-RXN, NQOR-RXN, RXN0-5330; BiGG NADH12, NADH5; Rhea 29107, 29108, 29109, 29110; also called DPNH-coenzyme Q reductase; DPNH-ubiquinone reductase; DT-diaphorase; NAD(P)H dehydrogenase; obsolete duplicate of rxn08975, rxn20249, rxn36776, rxn36919, rxn37813, rxn38177
NADH + H+ + coenzyme-Q7 => NAD + ubiquinol(7)
  Complex I dehydrogenase, rxn38898; EC 1.6.5.2, 1.6.5.3; MetaCyc NQOR-RXN; also called DT-diaphorase; NAD(P)H dehydrogenase; NAD(P)H dehydrogenase (quinone); NAD(P)H menadione reductase; obsolete duplicate of rxn36839, rxn36917, rxn38899
NADH + H+ + coenzyme-Q7 => NAD + ubiquinol(7)
  Complex I dehydrogenase, rxn38899; EC 1.6.5.2, 1.6.5.3; MetaCyc NQOR-RXN; also called DT-diaphorase; NAD(P)H dehydrogenase; NAD(P)H dehydrogenase (quinone); NAD(P)H menadione reductase; obsolete duplicate of rxn36839, rxn36917, rxn38898
NADH + H+ + Ubidecarenone => NAD + ubiquinol(10)
  Complex I dehydrogenase, rxn38900; EC 1.6.5.2, 1.6.5.3; MetaCyc NADH-DEHYDROG-A-RXN, NQOR-RXN, RXN0-5330; Rhea 61984, 61985, 61986, 61987; also called DPNH-coenzyme Q reductase; DPNH-ubiquinone reductase; DT-diaphorase; NAD(P)H dehydrogenase; obsolete duplicate of rxn36773, rxn36775, rxn36778, rxn36923
NADH + H+ + Ubiquinone-6 <=> NAD + QH2
  Complex I dehydrogenase, rxn38901; EC 1.6.5.2, 1.6.5.3; MetaCyc NQOR-RXN; also called DT-diaphorase; NAD(P)H dehydrogenase; NAD(P)H dehydrogenase (quinone); NAD(P)H menadione reductase; not balanced as written (MI:C:-20/H:-32); obsolete duplicate of rxn36933
NAD + QH2 <=> NADH + H+ + Q
  NADH:ubiquinone oxidoreductase, rxn06108; EC 1.6.5.3, 1.6.5.8, 1.6.5.9; KEGG R02163; BiGG NADH2r; also called NADH Dehydrgenase
Ubiquinol-6 <=> 2 H+ + Q
  NADH-ubiquinone oxidoreductase chain 3, putative, rxn06111; EC 1.6.5.3, 1.6.99.3; also called NADH:ubiquinone oxidoreductase; not balanced as written (MI:C:-20/H:-32|CI:2)
NADH + H+ + Menaquinone 8 <=> NAD + Menaquinol 8
  NADH dehydrogenase (menaquinone-8 & 0 protons), rxn08971; EC 1.6.5.3; BiGG NADH10; Rhea 29243, 29244, 29245, 29246
NADH [inside] + 4 H+ [inside] + Ubiquinone-8 [inside] => NAD [inside] + 3 H+ [outside] + Ubiquinol-8 [inside]
  NADH dehydrogenase (ubiquinone-8 & 3 protons) (periplasm), rxn08972; EC 1.6.5.3; BiGG NADH16pp, NADH21; also called NADH dehydrogenase (ubiquinone-8 & 3 protons)
NADH [inside] + 4 H+ [inside] + Menaquinone 8 [inside] <=> NAD [inside] + 3 H+ [outside] + Menaquinol 8 [inside]
  NADH dehydrogenase (menaquinone-8 & 3 protons) (periplasm), rxn08973; EC 1.6.5.3; BiGG NADH17pp, NADH22; also called NADH dehydrogenase (menaquinone-8 & 3 protons)
NADH [inside] + 4 H+ [inside] + 2-Demethylmenaquinone 8 [inside] <=> NAD [inside] + 3 H+ [outside] + 2-Demethylmenaquinol 8 [inside]
  NADH dehydrogenase (demethylmenaquinone-8 & 3 protons) (periplasm), rxn08974; EC 1.6.5.3; BiGG NADH18pp, NADH23; also called NADH dehydrogenase (demethylmenaquinone-8 & 3 protons)
NADH [inside] + 4.5 H+ [inside] + Ubiquinone-8 [inside] => NAD [inside] + 3.5 H+ [outside] + Ubiquinol-8 [inside]
  NADH dehydrogenase (ubiquinone-8 & 3.5 protons), rxn10122; EC 1.6.5.3; BiGG NADH6
NADH [inside] + 3 H+ [inside] + Menaquinone 8 [inside] <=> NAD [inside] + 2 H+ [outside] + Menaquinol 8 [inside]
  NADH dehydrogenase (menaquinone-8 & 2 protons), rxn10123; EC 1.6.5.3; BiGG NADH7
NADH [inside] + 3.8 H+ [inside] + 2-Demethylmenaquinone 8 [inside] <=> NAD [inside] + 2.8 H+ [outside] + 2-Demethylmenaquinol 8 [inside]
  NADH dehydrogenase (demethylmenaquinone-8 & 2.8 protons), rxn10124; EC 1.6.5.3; BiGG NADH8
NADH [inside] + 5 H+ [inside] + Ubiquinone-8 [inside] => NAD [inside] + 4 H+ [outside] + Ubiquinol-8 [inside]
  NADH-DEHYDROG-A-RXN.ce.cornexp.CPD-9956_UBIQUINONE-8, rxn13726; EC 1.6.5.3; BiGG NADH11; Rhea 29095, 29096, 29097, 29098; also called Complex I dehydrogenase; NADH dehydrogenase (ubiquinone-8 & 4 protons); Type I dehydrogenase; Ubiquinone reductase
NADH [inside] + 5 H+ [inside] + Menaquinone 7 [inside] <=> NAD [inside] + 4 H+ [outside] + mql7 [inside]
  NADH dehydrogenase (menaquinone-7 & 4 protons), rxn13727; EC 1.6.5.3; BiGG NADH13; not balanced as written (MI:C:-25/H:-42)
NADH [inside] + 5 H+ [inside] + methylmenaquinone 7 [inside] <=> NAD [inside] + 4 H+ [outside] + methymenaquinol 7 [inside]
  NADH dehydrogenase (methylmenaquinone-7 & 4 protons), rxn13729; EC 1.6.5.3; BiGG NADH16
A + QH2 <=> AH2 + Q
  NADH:ubiquinone oxidoreductase, rxn14356; EC 1.6.5.3; KEGG R02166; not balanced as written (MI:H:-2/N:-1/R:-1)
NADH [inside] + 4 H+ [inside] + Ubiquinone-8 [inside] => NAD [inside] + 3 H+ [outside] + Ubiquinol-8 [inside]
  NADH dehydrogenase (ubiquinone-8 & 3 protons), rxn30496; EC 1.6.5.3; BiGG NADH16pp, NADH21; obsolete duplicate of rxn08972
NADH [inside] + 4 H+ [inside] + Menaquinone 8 [inside] <=> NAD [inside] + 3 H+ [outside] + Menaquinol 8 [inside]
  NADH dehydrogenase (menaquinone-8 & 3 protons), rxn30497; EC 1.6.5.3; BiGG NADH17pp, NADH22; obsolete duplicate of rxn08973
NADH [inside] + 4 H+ [inside] + 2-Demethylmenaquinone 8 [inside] <=> NAD [inside] + 3 H+ [outside] + 2-Demethylmenaquinol 8 [inside]
  NADH dehydrogenase (demethylmenaquinone-8 & 3 protons), rxn30498; EC 1.6.5.3; BiGG NADH18pp, NADH23; obsolete duplicate of rxn08974
NADH + H+ + Q <=> NAD + QH2
  NADH Dehydrgenase, rxn33889; EC 1.6.5.3, 1.6.5.8, 1.6.5.9; KEGG R02163; BiGG NADH2r; also called NADH:ubiquinone oxidoreductase; obsolete duplicate of rxn06108
NADH + H+ + Ubiquinone-8 <=> NAD + ubiquinol(8)
  dihydronicotinamide adenine dinucleotide-coenzyme Q reductase, rxn37604; EC 1.6.5.3; also called Complex I dehydrogenase; DPNH-coenzyme Q reductase; DPNH-ubiquinone reductase; NADH coenzyme Q1 reductase
NADH + H+ + Ubiquinone-8 <=> NAD + ubiquinol(8)
  dihydronicotinamide adenine dinucleotide-coenzyme Q reductase, rxn37605; EC 1.6.5.3; also called Complex I dehydrogenase; DPNH-coenzyme Q reductase; DPNH-ubiquinone reductase; NADH coenzyme Q1 reductase; obsolete duplicate of rxn37604, rxn37606, rxn37608
NADH + H+ + Ubiquinone-8 <=> NAD + ubiquinol(8)
  dihydronicotinamide adenine dinucleotide-coenzyme Q reductase, rxn37606; EC 1.6.5.3; also called Complex I dehydrogenase; DPNH-coenzyme Q reductase; DPNH-ubiquinone reductase; NADH coenzyme Q1 reductase; obsolete duplicate of rxn37604, rxn37605, rxn37608
NADH + H+ + Ubiquinone-8 <=> NAD + ubiquinol(8)
  dihydronicotinamide adenine dinucleotide-coenzyme Q reductase, rxn37608; EC 1.6.5.3; also called Complex I dehydrogenase; DPNH-coenzyme Q reductase; DPNH-ubiquinone reductase; NADH coenzyme Q1 reductase; obsolete duplicate of rxn37604, rxn37605, rxn37606
NADH [inside] + 5 H+ [inside] + Ubiquinones [inside] <=> NAD [inside] + 4 H+ [outside] + Ubiquinols [inside]
  Complex I dehydrogenase, rxn37688; EC 1.6.5.3, 7.1.1.2; MetaCyc NADH-DEHYDROG-A-RXN; also called NADH-DEHYDROG-A-RXN.ce; Type I dehydrogenase; Ubiquinone reductase
NADH [inside] + 5 H+ [inside] + Ubiquinone-8 [inside] => NAD [inside] + 4 H+ [outside] + Ubiquinol-8 [inside]
  Complex I dehydrogenase, rxn37689; EC 1.6.5.3; BiGG NADH11; Rhea 29095, 29096, 29097, 29098; also called NADH dehydrogenase (ubiquinone-8 & 4 protons); Type I dehydrogenase; Ubiquinone reductase; obsolete duplicate of rxn13726, rxn37691
NADH [inside] + 5 H+ [inside] + Ubiquinones [inside] <=> NAD [inside] + 4 H+ [outside] + Ubiquinols [inside]
  Complex I dehydrogenase, rxn37690; EC 1.6.5.3, 7.1.1.2; MetaCyc NADH-DEHYDROG-A-RXN; also called NADH-DEHYDROG-A-RXN.ce; Type I dehydrogenase; Ubiquinone reductase; obsolete duplicate of rxn37688, rxn39033
NADH [inside] + 5 H+ [inside] + Ubiquinone-8 [inside] => NAD [inside] + 4 H+ [outside] + Ubiquinol-8 [inside]
  Complex I dehydrogenase, rxn37691; EC 1.6.5.3; BiGG NADH11; Rhea 29095, 29096, 29097, 29098; also called NADH dehydrogenase (ubiquinone-8 & 4 protons); Type I dehydrogenase; Ubiquinone reductase; obsolete duplicate of rxn13726, rxn37689
NADH [inside] + 5 H+ [inside] + Ubiquinones [inside] <=> NAD [inside] + 4 H+ [outside] + Ubiquinols [inside]
  NADH-DEHYDROG-A-RXN.ce, rxn39033; EC 1.6.5.3, 7.1.1.2; MetaCyc NADH-DEHYDROG-A-RXN; also called Complex I dehydrogenase; Type I dehydrogenase; Ubiquinone reductase; obsolete duplicate of rxn37688, rxn37690
NAD + Ubiquinol-6 <=> NADH + H+ + Q
  NADH:ubiquinone oxidoreductase, rxn48570; EC 1.6.5.3, 1.6.5.8, 1.6.5.9; KEGG R02163; BiGG NADH2r; also called NADH Dehydrgenase; not balanced as written (MI:C:-20/H:-32)
NADH + 3 H+ + 2 Ascorbate radical => NAD + 2 L-Ascorbate
  NADH:monodehydroascorbate oxidoreductase, rxn00071; EC 1.6.5.4; KEGG R00095; MetaCyc 1.6.5.4-RXN; Rhea 14581, 14582, 14583, 14584; also called AFR; AFR-reductase; MDAsA reductase (NADPH); MDHA
NADH + 3 H+ + 2 Ascorbate radical => NAD + 2 L-Ascorbate
  Monodehydroascorbate reductase (NADH), rxn27489; EC 1.6.5.4; KEGG R00095; MetaCyc 1.6.5.4-RXN; Rhea 14581, 14582, 14583, 14584; also called AFR; AFR-reductase; MDAsA reductase (NADPH); MDHA; obsolete duplicate of rxn00071, rxn32941, rxn32953
NADH [inside] + 3 H+ [inside] + 2 Ascorbate radical [outside] => NAD [inside] + 2 L-Ascorbate [outside]
  monodehydroascorbate reductase, putative, rxn31204; EC 1.6.5.4
NADH + 3 H+ + 2 Ascorbate radical => NAD + 2 L-Ascorbate
  Monodehydroascorbate reductase (NADH), rxn32941; EC 1.6.5.4; KEGG R00095; MetaCyc 1.6.5.4-RXN; Rhea 14581, 14582, 14583, 14584; also called AFR; AFR-reductase; MDAsA reductase (NADPH); MDHA; obsolete duplicate of rxn00071, rxn27489, rxn32953
NADH + 3 H+ + 2 Ascorbate radical => NAD + 2 L-Ascorbate
  Monodehydroascorbate reductase (NADH), rxn32953; EC 1.6.5.4; KEGG R00095; MetaCyc 1.6.5.4-RXN; Rhea 14581, 14582, 14583, 14584; also called AFR; AFR-reductase; MDAsA reductase (NADPH); MDHA; obsolete duplicate of rxn00071, rxn27489, rxn32941
NADPH + H+ + Chinone <=> NADP + Semidione
  NADPH2:quinone oxidoreductase, rxn06159; EC 1.6.5.5; not balanced as written (CPDFORMERROR)
NADPH + H+ + 2 Chinone <=> NADP + 2 Semidione
  NADPH2:quinone oxidoreductase, rxn14119; EC 1.6.5.5; KEGG R02364; not balanced as written (CPDFORMERROR)
NADPH + Quinones <=> NADP + Semiquinones
  NADPH2:quinone reductase, rxn20657; EC 1.6.5.5; MetaCyc QOR-RXN; also called NADPH:quinone oxidoreductase; NADPH:quinone reductase; not balanced as written (CI:1)
NADPH + H+ + 2 Quinones <=> NADP + 2 Semiquinones
  unnamed reaction, rxn42810; EC 1.6.5.5; MetaCyc QOR-RXN
NADPH + H+ + Chinone => NADP + Quinol
  NADPH:p-benzoquinone oxidoreductase, rxn03558; EC 1.6.5.6; KEGG R05244; MetaCyc 1.6.5.6-RXN; Rhea 23488, 23489, 23490, 23491; also called p-benzoquinone reductase (NADPH)
NADH + 2 H+ + Hydroxybenzoquinone <=> NAD + Hydroxyquinol
  1,2,4-trihydroxybenzene:NAD oxidoreductase, rxn03699; EC 1.6.5.7; KEGG R05399; MetaCyc 1.6.5.7-RXN; Rhea 12428, 12429, 12430, 12431; also called 2-hydroxy-1,4-benzoquinone reductase; 2-hydroxy-1,4-benzoquinone:NADH oxidoreductase; NADH:2-hydroxy-1,4-benzoquinone oxidoreductase; hydroxybenzoquinone reductase
NADH [inside] + H+ [inside] + Na+ [inside] + Ubiquinones [inside] <=> NAD [inside] + Na+ [outside] + Ubiquinols [inside]
  NADH:ubiquinone oxidoreductase (Na+-translocating), rxn27363; EC 1.6.5.8, 7.2.1.1; MetaCyc TRANS-RXN-214; also called (Na+-NQR); NADH:ubiquinone reductase (Na+-transporting); Na+-translocating NADH-quinone reductase
NADH [inside] + H+ [inside] + Na+ [inside] + Ubiquinone-8 [inside] => NAD [inside] + Na+ [outside] + Ubiquinol-8 [inside]
  NADH:ubiquinone oxidoreductase (Na+-translocating), rxn37569; EC 1.6.5.8; MetaCyc TRANS-RXN-214; also called (Na+-NQR); NADH:ubiquinone reductase (Na+-transporting); Na+-translocating NADH-quinone reductase
NADH [inside] + H+ [inside] + Na+ [inside] + Ubiquinone-9 [inside] => NAD [inside] + Na+ [outside] + ubiquinol(9) [inside]
  NADH:ubiquinone oxidoreductase (Na+-translocating), rxn37570; EC 1.6.5.8; MetaCyc TRANS-RXN-214; also called (Na+-NQR); NADH:ubiquinone reductase (Na+-transporting); Na+-translocating NADH-quinone reductase
NADH [inside] + H+ [inside] + Na+ [inside] + Ubidecarenone [inside] => NAD [inside] + Na+ [outside] + ubiquinol(10) [inside]
  NADH:ubiquinone oxidoreductase (Na+-translocating), rxn37571; EC 1.6.5.8; MetaCyc TRANS-RXN-214; also called (Na+-NQR); NADH:ubiquinone reductase (Na+-transporting); Na+-translocating NADH-quinone reductase
NADPH + H+ + C15602 <=> NADP + p-Hydroquinone
  NADPH:quinone oxidoreductase, rxn15674; EC 1.6.5.10, 1.6.5.2; KEGG R07359; not balanced as written (CPDFORMERROR)
NADPH + H+ + ETR-Quinones <=> NADP + ETR-Quinols
  NADPH dehydrogenase (quinone), rxn26027; EC 1.6.5.10; MetaCyc RXN0-271; also called NADPH oxidase; NADPH2 dehydrogenase (quinone); NADPH:(quinone-acceptor) oxidoreductase; reduced nicotinamide adenine dinucleotide phosphate (quinone) dehydrogenase
NADH + H+ + ETR-Quinones <=> NAD + ETR-Quinols
  unnamed reaction, rxn43132; EC 1.6.5.11; MetaCyc 1.6.99.5-RXN
NADPH + H+ + Demethylphylloquinone <=> NADP + 3-phytyl-1,4-naphtoquinol
  quinone reductase, rxn36826; EC 1.6.5.12, 1.6.5.2; MetaCyc NQOR-RXN, RXN-17007; Rhea 47744, 47745, 47746, 47747; also called DT-diaphorase; NAD(P)H dehydrogenase; NAD(P)H dehydrogenase (quinone); NAD(P)H menadione reductase
NADPH + H+ + Demethylphylloquinone <=> NADP + 3-phytyl-1,4-naphtoquinol
  quinone reductase, rxn36904; EC 1.6.5.12, 1.6.5.2; MetaCyc NQOR-RXN, RXN-17007; Rhea 47744, 47745, 47746, 47747; also called DT-diaphorase; NAD(P)H dehydrogenase; NAD(P)H dehydrogenase (quinone); NAD(P)H menadione reductase; obsolete duplicate of rxn36826